1,3,5-trimethoxybenzene biosynthesis (MetaCyc pathway; reactions matched in BKMS-react)

1. S-adenosyl-L-methionine + phloroglucinol = H+ + 3,5-dihydroxyanisole + S-adenosyl-L-homocysteine
   enzyme:  (EC 2.1.1)
   note: natural substrates
   ids: MetaCyc RXN-9020
2. S-adenosyl-L-methionine + 3,5-dihydroxyanisole = H+ + 3,5-dimethoxyphenol + S-adenosyl-L-homocysteine
   enzyme:  (EC 2.1.1)
   note: natural substrates
   ids: MetaCyc RXN-9021
3. S-adenosyl-L-methionine + 3,5-dimethoxyphenol = H+ + 1,3,5-trimethoxybenzene + S-adenosyl-L-homocysteine
   enzyme:  (EC 2.1.1)
   note: natural substrates
   ids: MetaCyc RXN-9022
Gene names in square brackets are Swiss-Prot proteins with that EC number.